Reaction class: C3b-C6a:N3a+*+*-*+O6a+O6a:C1c-C1c
KEGG reaction class RC00617 (atom-type changes at the reaction centre, the different atoms and the matched atoms)

Substrate-product pairs
  Glutamate / gamma-Amino-gamma-cyanobutanoate
  Alanine / alpha-Aminopropiononitrile

Reactions
  gamma-Amino-gamma-cyanobutanoate + 2 H2O <=> Glutamate + Ammonia (R01887)
  alpha-Aminopropiononitrile + 2 H2O <=> Alanine + Ammonia (R03542)

Pathways
  Cyanoamino acid metabolism (rn00460)
  Metabolic pathways (rn01100)

Orthologs
  nitrilase [EC:3.5.5.1] (K01501)
